A compound

## Properties
  Formula: C19H25NO
  Exact mass: 283.1936
  Mol weight: 283.41

## Classification
  Natural toxins > Venoms > Frog venoms > Alkaloids

Name of this compound: Histrionicotoxin
KEGG compound C13683

## Cross-references
  CAS: 34272-51-0
  PubChem: 586274
  ChEBI: 34792
  KNApSAcK: C00028347
  NIKKAJI: J17.616H
